Category: Tetraspan junctional complex superfamily
Organism: Homo sapiens
Source: HGNC, mainclass

Members (3):
CLCC1, OCLN, PLLP